Complex: ISY1-PRPF19-XAB2 complex
Species: Homo sapiens
Database: CORUM
Functions: interchromatin granule; homologous recombination
Cell line: U2OS cells
Purification: anti tag coimmunoprecipitation
Reference: PMID 27084940

Subunits (3):
- ISY1 (ISY1 spliceosome associated protein): Pre-mRNA-splicing factor ISY1 homolog
- XAB2 (XPA binding protein 2): Pre-mRNA-splicing factor SYF1
- PRPF19 (pre-mRNA processing factor 19): Pre-mRNA-processing factor 19
